OR1D4 (olfactory receptor, family 1, subfamily D, member 4 (gene/pseudogene))
Signalling relations curated in SPIKE. Organism: Homo sapiens.

- Member of: Olfactory receptors-F1 (family)